Reaction: Beta-1,3/1,4-glucan (Barley, n=4, Glc beta1->3,4 Glc) [side 1] + H(+) [side 1] + ADP [side 1] + phosphate [side 1] = Beta-1,3/1,4-glucan (Barley, n=4, Glc beta1->3,4 Glc) [side 2] + ATP [side 1] + H2O [side 1]
Mass and charge balanced. Transport between compartments.
Compounds:
- Beta-1,3/1,4-glucan (Barley, n=4, Glc beta1->3,4 Glc) (MNXM146529; biggM:glucan4)
- H(+) (MNXM1; mnx:PROTON), H, charge 1, SMILES [H+]
- ADP (MNXM40333; chebi:456216), C10H12N5O10P2, charge -3, SMILES NC1=NC=NC2=C1N=CN2[C@@H]1O[C@H](COP(=O)([O-])OP(=O)([O-])[O-])[C@@H](O)[C@H]1O
- phosphate (MNXM9; chebi:43474), HO4P, charge -2, SMILES [H]OP(=O)([O-])[O-]
- ATP (MNXM3; chebi:30616), C10H12N5O13P3, charge -4, SMILES NC1=NC=NC2=C1N=CN2[C@@H]1O[C@H](COP(=O)([O-])OP(=O)([O-])OP(=O)([O-])[O-])[C@@H](O)[C@H]1O
- H2O (WATER; mnx:WATER), H2O, charge 0, SMILES [H]O[H]

The same reaction in each source database:
- BiGG: ADP C10H12N5O10P2 [cytosol] + H+ [cytosol] + Phosphate [cytosol] + Beta-1,3/1,4-glucan (Barley, n=4, Glc beta1->3,4 Glc) [cytosol] = ATP C10H12N5O13P3 [cytosol] + H2O H2O [cytosol] + Beta-1,3/1,4-glucan (Barley, n=4, Glc beta1->3,4 Glc) [extracellular]

Names: Glucan transport via ATP transporter

Source identifiers: BiGG GLUCANabc
MetaNetX MNXR100280
